# desvenlafaxine
Type: synthetic organic, approved drug

Targets:
- DAT [SLC6A3] (inhibitor, inhibition; pKi 6.1; human; PMID 24900709)
- NET [SLC6A2] (inhibitor, inhibition, family selective; pKi 6.2; human; PMID 24900709)
- SERT [SLC6A4] (inhibitor, inhibition; pKi 7.8; human; PMID 24900709)